Caption: Some Possible Neural Circuit Mechanisms Contributing to the Execution of the Whisker Detection Task. (A) In the detection task, S2p neurons compared to M1p neurons respond more strongly to whisker stimulation and show enhanced correlated spontaneous activity. This could result from strong common synaptic input to S2p neurons and/or from strong reciprocal local excitatory synaptic connectivity between S2p neurons. (B) Whisker deflection evokes action potential firing in the primary sensory neurons of the trigeminal ganglion (Tg). The Tg neurons release glutamate on postsynaptic neurons in various trigeminal brainstem nuclei. The lemniscal pathway originates in the principal trigeminal nucleus (Pr5), which excites neurons in the ventral posterior medial (VPM) primary whisker somatosensory thalamic nucleus through glutamatergic synapses. The paralemniscal pathway originates from glutamatergic neurons in the spinal trigeminal interpolaris nucleus (Sp5i) of the brainstem which innervates an anterior first-order division of the posterior medial thalamus (POm). Glutamatergic projection neurons in VPM and POm in turn predominantly innervate wS1 and wS2 respectively. Reciprocal excitatory interactions through glutamatergic synapses between wS1 and wS2 may be a critical early step in whisker sensory perception and decision-making (,). Interactions of wS1 and wS2 with higher-order POm may also be important. (C) Neuronal activity in various brain areas likely contributes to converting the whisker sensory signal into the licking motor response. In addition to wS1 and wS2, further important nodes have been suggested to include additional cortical regions such as motor cortex (tjM1, tjM2/ALM), medial prefrontal cortex (mPFC) and the dorsal CA1 region of hippocampus (dCA1), as well as subcortical structures such as thalamus, basal ganglia and brainstem. Further research is likely to reveal additional participating brain areas (indicated by “+…”).
Paper: Projection-specific Activity of Layer 2/3 Neurons Imaged in Mouse Primary Somatosensory Barrel Cortex During a Whisker Detection Task. Angeliki Vavladeli, et al. Function (Oxf). 2020;1(1):zqaa008. PMC8788860, F9
Pathway figure: Projection-specific Activity of Layer 2/3 Neurons Imaged in Mouse Primary Somatosensory Barrel Cortex During a Whisker Detection Task
